p38 cascade ( IL-1 signaling pathway (through p38 cascade) )

Organism: Homo sapiens
Source: INOH (Pathway Commons 12) MI0028016

Evidence (PubMed): 14665666, 12620219

Steps in order:

1. Phosphorylation
Inputs: MKK6
Outputs: MKK6_p {phosphorylated at 211, phosphorylated at 207}
Location: cytosol
Catalyst: TAK1_p_act {phosphorylated}
Where:
  MKK6: any of MAP2K6
  MKK6_p: any of MAP2K6
  TAK1_p_act: family of Homo sapiens MAP3K7; Caenorhabditis elegans mom-4
Evidence (PubMed): 11460167, 12217523, 12620219, 14665666
Followed by: step 2

2. Phosphorylation
Inputs: JNK + p38
Outputs: p38_p {phosphorylated} + JNK_p {phosphorylated}
Location: cytosol
Catalyst: MKK6_p {phosphorylated at 211, phosphorylated at 207}, obsolete activation of JUN kinase activity
Where:
  JNK: any of MAPK8, MAPK9, MAPK10
  p38: any of MAPK14, MAPK13, MAPK12, MAPK11
  p38_p: any of MAPK14, MAPK13, MAPK12, MAPK11
  JNK_p: any of MAPK8, MAPK9, MAPK10
Evidence (PubMed): 11274345, 11460167, 14665666, 12620219
Followed by: step 3

3. Translocation
Inputs: p38_p {phosphorylated} [cytosol]
Outputs: p38_p {phosphorylated} [nucleus]
Regulated by: nuclear pore complex [nuclear membrane]
Evidence (PubMed): 12620219, 14665666
Followed by: step 4

4. Phosphorylation
Inputs: ATF-2
Outputs: ATF-2_p {phosphorylated at 71, phosphorylated at 69}
Location: nucleus
Catalyst: p38_p {phosphorylated}
Where:
  ATF-2: any of ATF2
  ATF-2_p: any of ATF2
Evidence (PubMed): 11274345, 14665666

Members (10): ATF2, MAP2K6, MAP3K7, MAPK10, MAPK11, MAPK12, MAPK13, MAPK14, MAPK8, MAPK9
Caenorhabditis elegans genes: mom-4